A compound

Properties
  Formula: C18H22O5
  Exact mass: 318.1467
  Mol weight: 318.36

Classification
  Lipids > PK  Polyketides > PK04 Macrolides and lactone polyketides
  Natural toxins > Fungal toxins > Mycotoxins > Others

The compound described above: Zearalenone
KEGG compound C09981

Cross-references
  CAS: 17924-92-4
  PubChem: 12167
  LIPIDMAPS: LMPK04000016
  KNApSAcK: C00003025
  PDB-CCD: ZER[PDBj]
  NIKKAJI: J2.749I
